monolignol biosynthesis

Organisms with evidence: Arabidopsis thaliana, Petunia x hybrida, Rhodopseudomonas palustris CGA009, Hypericum calycinum, Lithospermum erythrorhizon, Sphingomonas sp. SYK6, Petroselinum crispum, Coffea canephora, Nicotiana tabacum, Solanum lycopersicum, Trifolium pratense, Capsicum chinense, Mesembryanthemum crystallinum, Oryza sativa Japonica Group, Populus tremuloides
Source: MetaCyc

Reactions in order:
1. 4-coumarate + coenzyme A + ATP => (E)-4-coumaroyl-CoA + AMP + diphosphate (EC 6.2.1.12; 4-COUMARATE--COA-LIGASE-RXN)
   enzyme: 4-coumarate coenzyme A ligase [Arabidopsis thaliana], encoded by 4CL2 (At3g21240), 4CL1 (At1g51680), 4CL3 (At1g65060), 4CL5
   enzyme: 4-coumarate:CoA ligase [Petunia x hybrida], encoded by CNL (I3PB36); located in peroxisome
   enzyme: 4-coumarate-CoA ligase [Rhodopseudomonas palustris], encoded by couB (Q6N8W6); cofactors: Mg2+
   enzyme: 4-coumarate:CoA ligase [Hypericum calycinum], encoded by CNL (J9ZU73); activated by Mg2+, K+; located in peroxisome
   enzyme: 4-coumarate coenzyme A ligase [Lithospermum erythrorhizon], encoded by LE4CL-1 (Q42879); activated by Mg2+ (allosteric); located in cytosol
   enzyme: 4-coumaroyl-CoA synthetase [Sphingomonas sp. SYK6], encoded by ferA (Q8RR27)
   enzyme: 4-coumarate coenzyme A ligase, gene not recorded
   enzyme: 4-coumarate--CoA ligase [Petroselinum crispum], encoded by 4CL2 (P14913); cofactors: Mg2+
   enzyme: 4-coumarate coenzyme A ligase, gene not recorded; cofactors: Mg2+
2. (E)-4-coumaroyl-CoA + L-quinate => trans-5-O-(4-coumaroyl)-D-quinate + coenzyme A (EC 2.3.1.133; RXN-2601)
   enzyme: 4-coumaroyl-CoA:quinate O-(hydroxycinnamoyl)transferase, gene not recorded (protein hydroxycinnamoyl-CoA: shikimate/quinate hydroxycinnamoyltransferase)
   enzyme: hydroxycinnamoyl-CoA quinate hydroxycinnamoyltransferase [Coffea canephora], encoded by HQT (A4ZKM4)
   enzyme: 4-coumaroyl-CoA:quinate O-(hydroxycinnamoyl)transferase [Nicotiana tabacum], encoded by HCT (Q8GSM7)
   enzyme: 4-coumaroyl-CoA:quinate O-(hydroxycinnamoyl)transferase [Arabidopsis thaliana], encoded by At5g48930
3. trans-5-O-(4-coumaroyl)-D-quinate + oxygen + a reduced [NADPH-hemoprotein reductase] => trans-5-O-caffeoyl-D-quinate + H2O + an oxidized [NADPH-hemoprotein reductase] (EC 1.14.14.96; 1.14.13.36-RXN)
   enzyme: p-coumaroyl quinate/shikimate 3'-hydroxylase [Coffea canephora], encoded by C3H1 (A4ZKM5)
   enzyme: 5-O-(4-coumaroyl)-D-quinate/shikimate 3'-hydroxylase, gene not recorded
   enzyme: trans-5-O-(4-coumaroyl)-D-quinate,NADPH:oxygen oxidoreductase (3-hydroxylating) [Arabidopsis thaliana], encoded by CYP98A3 (At2g40890); located in endoplasmic reticulum
   enzyme: p-coumaroyl ester 3'-hydroxylase [Coffea canephora], encoded by CYP98A35 (Q2Q093)
4. trans-5-O-caffeoyl-D-quinate + coenzyme A <=> (E)-caffeoyl-CoA + L-quinate (EC 2.3.1.-; RXN-2622)
   enzyme: caffeoyl-CoA:quinate O-(hydroxycinnamoyl)transferase [Nicotiana tabacum], encoded by HCT (Q8GSM7)
   enzyme: caffeoyl-CoA:quinate O-(hydroxycinnamoyl)transferase [Coffea canephora], encoded by HCT (A4ZKI0)
   enzyme: hydroxycinnamoyl CoA quinate transferase [Solanum lycopersicum], encoded by HQT (Q70G32)
   enzyme: caffeoyl-CoA:quinate O-(hydroxycinnamoyl)transferase, gene not recorded (protein hydroxycinnamoyl-CoA: shikimate/quinate hydroxycinnamoyltransferase)
   enzyme: caffeoyl-CoA:quinate O-(hydroxycinnamoyl)transferase [Arabidopsis thaliana], encoded by At5g48930
5. (E)-4-coumaroyl-CoA + shikimate => trans-5-O-(4-coumaroyl)shikimate + coenzyme A (EC 2.3.1.133; 2.3.1.133-RXN)
   enzyme: shikimate O-hydroxycinnamoyltransferase [Trifolium pratense], encoded by HCT1a (B6D7P1)
   enzyme: 4-coumaroyl-CoA:shikimate O-(hydroxycinnamoyl)transferase [Nicotiana tabacum], encoded by HCT (Q8GSM7)
   enzyme: shikimate O-hydroxycinnamoyl transferase [Trifolium pratense], encoded by HCT1b (B6DQK4)
   enzyme: 4-coumaroyl-CoA:shikimate O-(hydroxycinnamoyl)transferase [Coffea canephora], encoded by HCT (A4ZKI0)
   enzyme: 4-coumaroyl-CoA:shikimate O-(hydroxycinnamoyl)transferase, gene not recorded (protein hydroxycinnamoyl-CoA: shikimate/quinate hydroxycinnamoyltransferase)
   enzyme: 4-coumaroyl-CoA:shikimate O-(hydroxycinnamoyl)transferase [Arabidopsis thaliana], encoded by At5g48930
   follows step 1
6. trans-5-O-(4-coumaroyl)shikimate + a reduced [NADPH-hemoprotein reductase] + oxygen => 5-O-caffeoylshikimate + an oxidized [NADPH-hemoprotein reductase] + H2O (EC 1.14.14.96; RXN-2581)
   enzyme: 4-coumaroylshikimate,NADPH:oxygen oxidoreductase (3-hydroxylating) [Arabidopsis thaliana], encoded by CYP98A3 (At2g40890); located in endoplasmic reticulum
   enzyme: p-coumaroyl ester 3'-hydroxylase [Coffea canephora], encoded by CYP98A36 (Q2Q094)
   enzyme: 5-O-(4-coumaroyl)-D-quinate/shikimate 3'-hydroxylase, gene not recorded
   enzyme: p-coumaroyl ester3'-hydroxylase [Coffea canephora], encoded by CYP98A35 (Q2Q093)
7. 5-O-caffeoylshikimate + coenzyme A => (E)-caffeoyl-CoA + shikimate (EC 2.3.1.-; RXN-2621)
   enzyme: caffeoyl-CoA:shikimate O-(hydroxycinnamoyl)transferase, gene not recorded (protein hydroxycinnamoyl-CoA: shikimate/quinate hydroxycinnamoyltransferase)
   enzyme: caffeoyl-CoA:shikimate O-(hydroxycinnamoyl)transferase [Nicotiana tabacum], encoded by HCT (Q8GSM7)
   enzyme: caffeoyl-CoA:shikimate O-(hydroxycinnamoyl)transferase [Coffea canephora], encoded by HCT (A4ZKI0)
   enzyme: caffeoyl-CoA:shikimate O-(hydroxycinnamoyl)transferase [Arabidopsis thaliana], encoded by At5g48930
8. S-adenosyl-L-methionine + (E)-caffeoyl-CoA => H+ + feruloyl-CoA + S-adenosyl-L-homocysteine (EC 2.1.1.104; CAFFEOYL-COA-O-METHYLTRANSFERASE-RXN)
   enzyme: caffeoyl-CoA O-methyltransferase [Arabidopsis thaliana], encoded by CCOAOMT1 (At4g34050), TSM1 (At1g67990)
   enzyme: caffeoyl-CoA-O-methyltransferase [Capsicum chinense], encoded by CCoAOMT (O81646)
   enzyme: caffeoyl-CoA O-methyltransferase [Arabidopsis thaliana], encoded by CCoAOMT7 (At4g26220); cofactors: Mg2+
   enzyme: caffeoyl-CoA 3-O-methyltransferase [Mesembryanthemum crystallinum], encoded by PFOMT (Q6YI95); activated by Zn2+, Ca2+, Mg2+, Co2+; inhibited by Cu2+
   enzyme: caffeoyl-CoA O-methyltransferase [Oryza sativa], encoded by ROMT-15 (Os08g0498100); cofactors: Mg2+
   enzyme: caffeoyl-CoA 3-O methyltransferase [Coffea canephora], encoded by CCoAOMT1 (A4ZKM6)
   follows step 4
9. H+ + feruloyl-CoA + NADPH => coniferaldehyde + NADP+ + coenzyme A (EC 1.2.1.44; RXN-1106)
   enzyme: feruloyl coenzyme A reductase [Arabidopsis thaliana], encoded by CCR1 (At1g15950)
   enzyme: cinnamoyl-CoA reductase, gene not recorded
10. coniferaldehyde + a reduced [NADPH-hemoprotein reductase] + oxygen => 5-hydroxy-coniferaldehyde + an oxidized [NADPH-hemoprotein reductase] + H2O (EC 1.14.14.-; RXN-1142)
   enzyme: coniferyl aldehyde 5-hydroxylase [Arabidopsis thaliana], encoded by CYP84A1 (At4g36220)
11. S-adenosyl-L-methionine + 5-hydroxy-coniferaldehyde => H+ + S-adenosyl-L-homocysteine + sinapaldehyde (EC 2.1.1.68; RXN-1143)
   enzyme: 5-hydroxy coniferaldehyde o-methyltransferase, gene not recorded
   enzyme: 5-hydroxy coniferaldehyde o-methyltransferase [Arabidopsis thaliana], encoded by OMT1
12. sinapaldehyde + NADPH + H+ => sinapyl alcohol + NADP+ (EC 1.1.1.195; RXN-1125)
   enzyme: sinapyl alcohol dehydrogenase [Arabidopsis thaliana], encoded by CAD5 (At4g34230)
   enzyme: sinapyl alcohol dehydrogenase [Populus tremuloides], encoded by SAD (Q94G59)
13. coniferaldehyde + NADPH + H+ <=> coniferyl alcohol + NADP+ (EC 1.1.1.195, 1.1.1.194; RXN-2602)
   enzyme: cinnamyl alcohol dehydrogenase, gene not recorded
   enzyme: coniferyl alcohol dehydrogenase [Arabidopsis thaliana], encoded by CAD5 (At4g34230), CAD4 (At3g19450)
   enzyme: cinnamyl alcohol dehydrogenase [Arabidopsis thaliana], encoded by CAD7 (At4g37980)
   follows step 9
14. (E)-4-coumaroyl-CoA + NADPH + H+ => 4-coumaraldehyde + coenzyme A + NADP+ (EC 1.2.1.44; RXN-1101)
   enzyme: coumaroyl coenzyme A reductase [Arabidopsis thaliana], encoded by CCR1 (At1g15950)
   follows step 1
15. 4-coumaraldehyde + NADPH + H+ => 4-coumaryl alcohol + NADP+ (EC 1.1.1.195; RXN-1102)
   enzyme: coumaryl alcohol dehydrogenase [Arabidopsis thaliana], encoded by CAD5 (At4g34230), CAD4 (At3g19450)

Genes (31): 4CL2, CNL, couB, 4CL1, LE4CL-1, ferA, 4CL3, 4CL5, HQT, HCT, At5g48930, C3H1, CYP98A3, CYP98A35, HCT1a, HCT1b, CYP98A36, CCOAOMT1, TSM1, CCoAOMT, CCoAOMT7, PFOMT, ROMT-15, CCoAOMT1, CCR1, CYP84A1, OMT1, CAD5, SAD, CAD7, CAD4

Identifier: PWY-361
Synonyms: phenylpropanoid biosynthesis; lignin biosynthesis
Pathway class: Lignin Biosynthesis; Secondary Cell Wall
Linked pathways: NADPH -> (S)-malate + NADP+ => pyruvate + CO2 + NADPH; sinapaldehyde -> ferulate and sinapate biosynthesis; coniferaldehyde -> monolignol glucosides biosynthesis -> ferulate and sinapate biosynthesis; 4-coumarate -> phenylpropanoid biosynthesis, initial reactions
Expected taxonomic range: Spermatophyta
